Pathway figure: Phosphorescent iridium complexes activated by endogenous zinc as a mitochondrial DNA nuclease for stimulation of the cGAS-STING pathway
Paper: Phosphorescent iridium complexes activated by endogenous zinc as a mitochondrial DNA nuclease for stimulation of the cGAS-STING pathway. Zhi-Yuan Li, et al. Chem Sci. 2025 Nov 25;17(3). PMC12670118, S1
Candidate Homo sapiens genes, from OCR of the figure and alias matching: SPAG17, NISCH, SLC39A5, PPY, BMS1, STING1, MT1X, CGAS, PDCD1, RPL17, CD8A, CD8B

Caption: (A) Chemical structures of Ir1–Ir4 and Ir1a–Ir4a. (B) Ir1 can actualize antitumor immunotherapy by dysregulating zinc homeostasis, inducing mtDNA cleavage and activating the cGAS-STING pathway. cGAMP: cyclic 5′-guanosine monophosphate (cGMP)-adenosine monophosphate (AMP); cGAS: cyclic GMP-AMP synthase; mtDNA: mitochondrial DNA; nucDNA: nuclear DNA; PD-1: programmed death-1; PD-L1: programmed death-ligand 1; ROS: reactive oxygen species; STING: stimulator of interferon genes. Created with BioRender.com (https://www.biorender.com/)
